Organism: Methylorubrum extorquens (strain PA1) (Methylobacterium extorquens)

Sub-pathway: D-ribose 5-phosphate from D-ribulose 5-phosphate (non-oxidative stage)
Step 1 of 1: Ribose-5-phosphate isomerase A, gene rpiA (Mext_2298), UniProt A9W537, EC 5.3.1.6
  aldehydo-D-ribose 5-phosphate = D-ribulose 5-phosphate [RHEA:14657]
  Function: Catalyzes the reversible conversion of ribose-5-phosphate to ribulose 5-phosphate.
  Evidence for the pathway: by sequence model

Pathway: pentose phosphate pathway (carbohydrate degradation) in Methylorubrum extorquens (strain PA1) (Methylobacterium extorquens).
